guanosine ribonucleotides de novo biosynthesis (PWY-7221)

Organism: Pseudomonas aeruginosa PAO1
Source: PAMDB

Proteins
Nucleoside diphosphate kinase (ndk, PA3807); nucleoside diphosphate kinase regulator (rnk, PA5274); Guanylate kinase (gmk, PA5336); potential phenazine-modifying enzyme probable glutamine amidotransferase (phzH, PA0051); Inosine-5'-monophosphate dehydrogenase (guaB, PA3770); glutamine amidotransferase (hisH1, PA5142); probable glutamine amidotransferase (PA3459); probable glutamine amidotransferase pauD1 (spuA, PA0297); probable glutamine amidotransferase (PA0531); glutamine amidotransferase (hisH2, PA3152)

Metabolites
Hydrogen ion; AMP; ATP; GTP; GDP; ADP; Water; NADH; NAD+; diphosphate; L-glutamate; L-Glutamine; GMP; IMP; XMP

Reactions of these enzymes among the pathway's metabolites
1. GDP + ATP => GTP + ADP; enzyme: Nucleoside diphosphate kinase (ndk), nucleoside diphosphate kinase regulator (rnk)